Transferred to 1.14.12.10
EC 1.13.99.2
Class: Oxidoreductases > Acting on single donors with incorporation of molecular oxygen (oxygenases) > Miscellaneous

Comment
- Transferred entry: benzoate 1,2-dioxygenase. Now EC 1.14.12.10, benzoate 1,2-dioxygenase

History
- EC 1.13.99.2 created 1972, deleted 1992
